Pathway figure: Updated view of the yeast secretory and endocytic pathways
Paper: Rethinking the Yeast Endomembrane System. Benjamin S. Glick, et al. Subcell Biochem. 2026;110(NA). PMC12834225, F4

Caption: Updated view of the yeast secretory and endocytic pathways. Compared to Figure 3, the symbols and abbreviations are the same but five concepts are different. (1) Transport from the Golgi to PVE compartments, and AP-3-dependent transport from the Golgi to the vacuole (not shown), begin about halfway through cisternal maturation, well before biosynthetic cargo proteins are sorted into secretory vesicles. (2) Endocytic vesicles fuse with maturing Golgi cisternae, which function as early endosomes. This fusion of endocytic vesicles occurs about halfway through cisternal maturation. Internalized protein cargoes then move rapidly from the Golgi to PVE compartments. (3) PVE compartments are long-lived organelles. They undergo transient kiss-and-run fusion events with the vacuole, delivering a portion of their contents each time. (4) AP-1 and Ent5 act at the late Golgi, where they mediate recycling of resident TGN transmembrane proteins. (5) Unlike Vps10, which cycles between the Golgi and PVE compartments, Kex2 and Ste13 recycle within the Golgi in the AP-1/Ent5 pathway
